Module: UDP-GlcNAc biosynthesis, GlcNAc => UDP-GlcNAc
KEGG module M01003
Class: Pathway modules > Glycan metabolism > Nucleotide sugar biosynthesis

Reaction steps:
1) N-Acetyl-D-glucosamine => N-Acetyl-D-glucosamine 6-phosphate. ATP + N-Acetyl-D-glucosamine <=> ADP + N-Acetyl-D-glucosamine 6-phosphate (R01201, EC 2.7.1.59); catalysed by N-acetylglucosamine kinase (NAGK, K00884). Genes: human NAGK; Arabidopsis AT1G30540.
2) N-Acetyl-D-glucosamine 6-phosphate => N-Acetyl-alpha-D-glucosamine 1-phosphate. N-Acetyl-D-glucosamine 6-phosphate <=> N-Acetyl-alpha-D-glucosamine 1-phosphate (R08193, EC 5.4.2.3); catalysed by phosphoacetylglucosamine mutase (PGM3, K01836). Genes: human PGM3; budding yeast PCM1; Arabidopsis DRT101.
3) N-Acetyl-alpha-D-glucosamine 1-phosphate => UDP-N-acetyl-alpha-D-glucosamine. UTP + N-Acetyl-alpha-D-glucosamine 1-phosphate <=> Diphosphate + UDP-N-acetyl-alpha-D-glucosamine (R00416, EC 2.7.7.23); catalysed by UDP-N-acetylglucosamine/UDP-N-acetylgalactosamine diphosphorylase (UAP1, K00972). Genes: human UAP1, UAP1L1; budding yeast QRI1; Arabidopsis GlcNAc1pUT1, GlcNAc1pUT2.

Required orthologs, block by block:
1) N-acetylglucosamine kinase (NAGK, K00884)
2) phosphoacetylglucosamine mutase (PGM3, K01836)
3) UDP-N-acetylglucosamine/UDP-N-acetylgalactosamine diphosphorylase (UAP1, K00972)

Logical definition:
K00884 K01836 K00972

Organisms with the complete set:
936 genomes: Animals 742, Plants 167, Other 22, Protists 4, Fungi 1
Including Homo sapiens (human), Mus musculus (house mouse), Drosophila melanogaster (fruit fly), Caenorhabditis elegans (nematode), Arabidopsis thaliana (thale cress)

Pathways:
Amino sugar and nucleotide sugar metabolism (map00520)
Metabolic pathways (map01100)
Biosynthesis of nucleotide sugars (map01250)

References:
Berger M et al. Structure and function of N-acetylglucosamine kinase. Identification of two active site cysteines. Eur J Biochem 269:4212-8 (2002) doi:10.1046/j.1432-1033.2002.03117.x
Furo K et al. Identification of an N-acetylglucosamine kinase essential for UDP-N-acetylglucosamine salvage synthesis in Arabidopsis. FEBS Lett 589:3258-62 (2015) doi:10.1016/j.febslet.2015.09.011
